Reaction: Raffinose + H2O <=> Melibiose + D-Fructose
KEGG reaction R06100

Equation:
Raffinose + H2O <=> Melibiose + D-Fructose

Compounds:
- H2O (C00001, H2O)
- D-Fructose (C00095, C6H12O6)

Enzymes:
- beta-fructofuranosidase (EC 3.2.1.26)

Comment:
- Same as: R02410
